EC 3.1.6.1, arylsulfatase (SABIO-RK enzyme)
Other names: aryl-sulfate sulfohydrolase; sulfatase; nitrocatechol sulfatase; phenolsulfatase; phenylsulfatase; p-nitrophenyl sulfatase; arylsulfohydrolase; 4-methylumbelliferyl sulfatase; estrogen sulfatase
Class: Hydrolases > Acting on ester bonds > Sulfuric ester hydrolases

Reactions measured:
- H2O + Phenol sulfate <-> Sulfate + Phenol
- H2O + Estrone 3-sulfate <-> Sulfate + Estrone
- H2O + Sulfatide <-> Sulfate + Galactosylceramide
- H2O + 4-Nitrocatechol sulfate <-> Sulfate + 4-Nitrocatechol
- H2O + 4-Methylumbelliferone sulfate <-> Sulfate + 4-Methylumbelliferone
- H2O + 4-Nitrophenyl sulfate <-> Sulfate + p-Nitrophenol